SynGO synapse annotation of Eea1
Organism: Rattus norvegicus
Type: Gene Ontology causal activity model
Rationale: "we analyzed the recruitment of two endogenous endosome markers, Rab5 and EEA1, towards GFP-2x-FYVE puncta. Here, we analyzed the fraction of GFP-2x-FYVE/Rab5 double positive puncta as a measure for early endocytic vesicles, and the fraction of GFP-2x-FYVE/Rab5/EEA1 triple positive puncta as a measure for early endosomes (Figure 5A). For technical reasons this analysis was performed along axons without an additional co-staining for synapses. Of note, co-localization studies with Synaptophysin demonstrated that at least 65% of GFP-2x-FYVE positive puncta along axons were synaptic (Figure 4, figure supplement 2D and E), a concept previously reported at the Drosophila NMJ (Wucherpfennig et al., 2003). Therefore our analysis represents a mixture of PI3P-positive organelles in- and outside synapses." Here, GFP-2x-FYVE was used as a reporter for PI3P.. Experimental description: "Hippocampi were harvested from Pclo(wt/wt) and Pclo(gt/gt) (Wistar) P0-2 rats of either sex" p.23 Antibody anti-EEA1 (rabbit monoclonal) Cell signaling RRID:AB_2096811 (1:200)
Gene products: Eea1

Annotated activities:
1. activity of Eea1 [cell-based assay, confocal microscopy, immunodetection assay, over expression analysis: PMID 31074746]
   occurs in: presynaptic endosome (part of hippocampal formation) [PMID 31074746]